One subsystem of González-Domenech2012_MetabolicNetwork_iCG238 (BioModels MODEL1110130000), a genome-scale metabolic model of Blattabacterium cuenoti: 2 reactions and 2 genes.

reaction | equation | compartment | EC | gene rule | PMID
aminomethyltransferase | 5-Formyltetrahydrofolate + H+_H <-> H2O_H2O + 5,10-Methenyltetrahydrofolate | cytosol | 2.1.2.10 | BLBBGE_188 | -
_5-formethyltetrahydrofolate cyclo-ligase | 5-Formyltetrahydrofolate + ATP_C10H12N5O13P3 -> ADP_C10H12N5O10P2 + 5,10-Methenyltetrahydrofolate + Phosphate_HO4P | cytosol | 6.3.3.2 | BLBBGE_130 | -

Subsystem: Cofactor Metabolism